# Kcnab2 (potassium voltage-gated channel subfamily A regulatory beta subunit 2)

Organism: Rattus norvegicus
Source: PhosphoSitePlus regulatory sites

Modified sites with a known effect (2):
- S9 phosphorylation: YPESTTGsPARLSLR | function: activity, induced; molecular association, regulation; intracellular localization | protein binding: EB1 (disrupted) | PMID 21357749
- S31 phosphorylation: IYSTRYGsPKRQLQF | function: activity, induced; molecular association, regulation; intracellular localization | protein binding: EB1 (disrupted) | PMID 21357749

Protein type: Channel, potassium
UniProt: P62483
